Relations of Homo sapiens PSME2P2 in Comparative Toxicogenomics Database, through Pathway Commons

PSME2P2 is affected by bisphenol A [PMID 29718440].